Organism: Saccharomyces cerevisiae S288C
Source: Saccharomyces Genome Database

Activated targets (2):
- SED1 (YDR077W), Sed1p: Northern assay, cellular response to heat
- HSP150 (YJL159W), heat shock protein HSP150: Northern assay, cellular response to heat

Regulator: RLM1
Regulator gene: YPL089C, Rlm1p
